ARHGEF15 (Rho guanine nucleotide exchange factor (GEF) 15)
Signalling relations curated in SPIKE. Organism: Homo sapiens.

Member of: ARHGEFs (family)
Interacts with: EPHA4 (IP) [PMID 16189514]; MOB4 (IP) [PMID 16189514]